(R)-pantothenate biosynthesis in Cupriavidus taiwanensis (strain DSM 17343 / BCRC 17206 / CCUG 44338 / CIP 107171 / LMG 19424 / R1) (Ralstonia taiwanensis (strain LMG 19424))

Class: Cofactor biosynthesis

Sub-pathway: (R)-pantoate from 3-methyl-2-oxobutanoate
Step 1 of 2: 3-methyl-2-oxobutanoate hydroxymethyltransferase, gene panB (RALTA_A2559), UniProt B3R6G5, EC 2.1.2.11
  (6R)-5,10-methylene-5,6,7,8-tetrahydrofolate + 3-methyl-2-oxobutanoate + H2O = 2-dehydropantoate + (6S)-5,6,7,8-tetrahydrofolate [RHEA:11824]
  Cofactors: Mg(2+)
  Location: Cytoplasm
  Function: Catalyzes the reversible reaction in which hydroxymethyl group from 5,10-methylenetetrahydrofolate is transferred onto alpha-ketoisovalerate to form ketopantoate.
  Evidence for the pathway: by sequence model

Sub-pathway: beta-alanine from L-aspartate
Step 1 of 1: Aspartate 1-decarboxylase, gene panD (RALTA_A2605), UniProt B3R6Q3, EC 4.1.1.11
  L-aspartate + H(+) = beta-alanine + CO2 [RHEA:19497]
  Cofactors: pyruvate
  Location: Cytoplasm
  Function: Catalyzes the pyruvoyl-dependent decarboxylation of aspartate to produce beta-alanine.
  Evidence for the pathway: by sequence model

Sub-pathway: (R)-pantothenate from (R)-pantoate and beta-alanine
Step 1 of 1: Pantothenate synthetase, gene panC (RALTA_A2433), UniProt B3R684, EC 6.3.2.1
  (R)-pantoate + beta-alanine + ATP = (R)-pantothenate + AMP + diphosphate + H(+) [RHEA:10912]
  Location: Cytoplasm
  Function: Catalyzes the condensation of pantoate with beta-alanine in an ATP-dependent reaction via a pantoyl-adenylate intermediate.
  Evidence for the pathway: by sequence model
